beta-L-fucopyranose (cpd25981) in ModelSEED biochemistry

formula C6H12O5, charge 0, mass 164.0; SMILES C[C@@H]1O[C@H](O)[C@@H](O)[C@H](O)[C@@H]1O; InChIKey SHZGCJCMOBCMKK-KGJVWPDLSA-N

Synonyms: 6-deoxy-beta-L-galactopyranose; BETA-L-FUCOSE; WURCS=2.0/1,1,0/[a1221m-1b_1-5]/1/; beta-L-Fuc; beta-L-fucose

MetaCyc CPD0-1107; ChEBI 42589

Formed in:
- H2O [inside] + ATP [inside] + beta-L-fucopyranose [outside] => ADP [inside] + Phosphate [inside] + H+ [inside] + beta-L-fucopyranose [inside] (rxn18434, EC 3.6.3.17)
- alpha-L-fucopyranose <=> beta-L-fucopyranose (rxn26305, EC 5.1.3.-, 5.1.3.29)
- beta-L-fucopyranose [outside] <=> beta-L-fucopyranose [inside] (rxn29453)
- H+ [outside] + beta-L-fucopyranose [outside] <=> H+ [inside] + beta-L-fucopyranose [inside] (rxn29623)
Consumed in:
- NADP + beta-L-fucopyranose <=> NADPH + H+ + L-Fucono-1,5-lactone (rxn59262)